# Cucurbitadienol
KEGG compound C19819

Properties
Formula: C30H50O
Exact mass: 426.3862
Mol weight: 426.72

Reactions
(S)-2,3-Epoxysqualene <=> Cucurbitadienol (R09688, EC 5.4.99.33)
Cucurbitadienol + 2 [Reduced NADPH---hemoprotein reductase] + 2 Oxygen <=> 11-Oxocucurbitadienol + 2 [Oxidized NADPH---hemoprotein reductase] + 3 H2O (R12007, EC 1.14.14.71)
Cucurbitadienol + [Reduced NADPH---hemoprotein reductase] + Oxygen <=> 11-Hydroxycucurbitadienol + [Oxidized NADPH---hemoprotein reductase] + H2O (R12008, EC 1.14.14.71)
Cucurbitadienol + [Reduced NADPH---hemoprotein reductase] + Oxygen <=> 19-Hydroxycucurbitadienol + [Oxidized NADPH---hemoprotein reductase] + H2O (R12833, EC 1.14.14.-)

Pathways
Sesquiterpenoid and triterpenoid biosynthesis (map00909)
Biosynthesis of various alkaloids (map00996)
Biosynthesis of secondary metabolites (map01110)

Classification
Lipids > ST  Sterol lipids > ST01 Sterols > ST0101 Cholesterol and derivatives

Cross-references
PubChem: 135626286
